Ligand: Stearoylethanolamide
Organism: Homo sapiens

Receptors in cell-cell communication lists:
CNR1 (Cannabinoid receptor 1): listed by MetaLinksDB; metabolite binding; score 342
GPR119 (Glucose-dependent insulinotropic receptor): listed by MetaLinksDB; metabolite activation